Linoleic acid
Organism: Mus musculus

Receptors in cell-cell communication lists:
Ffar4 (Free fatty acid receptor 4): listed by MEBOCOST; metabolite receptor
Hnf4a (Hepatocyte nuclear factor 4-alpha): listed by MEBOCOST; metabolite nuclear receptor
Pparg (Peroxisome proliferator-activated receptor gamma): listed by MEBOCOST; metabolite nuclear receptor
Slc27a5 (Long-chain fatty acid transport protein 5): listed by MEBOCOST; metabolite transporter
Trpv4 (Transient receptor potential cation channel subfamily V member 4): listed by MEBOCOST; metabolite receptor; PMID 25061872